Organism: Saccharomyces cerevisiae S288C
Source: CYC2008 curated catalogue

Subunits:
CDC28
CLB6

Method: Traceable author statement
References: PMID 8319908

Complex: Cdc28p/Clb6p complex